RHEA:67556: glycocholate + 3'-phosphoadenylyl sulfate = glycocholate 7-sulfate + adenosine 3',5'-bisphosphate + H(+)

Left side:
- glycocholate: CHEBI:29746; formula C26H42NO6, charge -1; SMILES C[C@H](CCC(=O)NCC(=O)[O-])[C@H]1CC[C@H]2[C@@H]3[C@H](O)C[C@@H]4C[C@H](O)CC[C@]4(C)[C@H]3C[C@H](O)[C@]12C
- 3'-phosphoadenylyl sulfate [3'-phosphonato-5'-adenylyl sulfate(4−)]: CHEBI:58339; formula C10H11N5O13P2S, charge -4; SMILES Nc1ncnc2c1ncn2[C@@H]1O[C@H](COP(=O)([O-])OS(=O)(=O)[O-])[C@@H](OP(=O)([O-])[O-])[C@H]1O
Right side:
- glycocholate 7-sulfate [glycocholate 7-sulfate(2−)]: CHEBI:172393; formula C26H41NO9S, charge -2; SMILES C[C@H](CCC(=O)NCC(=O)[O-])[C@H]1CC[C@H]2[C@@H]3[C@H](OS(=O)(=O)[O-])C[C@@H]4C[C@H](O)CC[C@]4(C)[C@H]3C[C@H](O)[C@]12C
- adenosine 3',5'-bisphosphate [adenosine 3',5'-bismonophosphate(4−)]: CHEBI:58343; formula C10H11N5O10P2, charge -4; SMILES Nc1ncnc2c1ncn2[C@@H]1O[C@H](COP(=O)([O-])[O-])[C@@H](OP(=O)([O-])[O-])[C@H]1O
- H(+) [hydron]: CHEBI:15378; formula H, charge 1; SMILES [H+]
Reaction SMILES (left to right): [H][C@@]12C[C@H](O)CC[C@]1(C)[C@@]1([H])C[C@H](O)[C@@]3(C)[C@@]([H])(CC[C@]3([H])[C@H](C)CCC(=O)NCC(=O)[O-])[C@]1([H])[C@H](O)C2.NC1=NC=NC2=C1N=CN2[C@@H]1O[C@H](COP(=O)([O-])OS(=O)(=O)[O-])[C@@H](OP(=O)([O-])[O-])[C@H]1O>>[H][C@@]12C[C@H](O)CC[C@]1(C)[C@@]1([H])C[C@H](O)[C@@]3(C)[C@@]([H])(CC[C@]3([H])[C@H](C)CCC(=O)NCC(=O)[O-])[C@]1([H])[C@H](OS(=O)(=O)[O-])C2.NC1=NC=NC2=C1N=CN2[C@@H]1O[C@H](COP(=O)([O-])[O-])[C@@H](OP(=O)([O-])[O-])[C@H]1O.[H+]
Status: approved, chemically balanced.

Enzymes curated in Swiss-Prot (1 proteins, 1 organisms):
- Mus musculus (Mouse): Sult2a8, Sulfotransferase 2A8 (Q8BGL3; physiological direction left-to-right; experimental; PMID:28442498, PMID:29685090)

Literature: PMID:29685090, PMID:28442498
